Kinetic measurements of one enzymatic reaction
Bacillus subtilis: Phosphotransferases with an alcohol group as acceptor (EC 2.7.1).
  - forward direction; recombinant; pH 7.1, 30 °C; concentration(unknown compound) 0.0008 mg/ml, concentration(ATP) 0.001 M, concentration(Fructoseleucine) 0.001 M, Km(Fructoseleucine) 0.00015 M, Vmax 0.0001 katal g^-1

Reaction: ATP + Fructoseleucine <-> ADP + Fructoseleucine 6-phosphate (SABIO-RK)